Zinc Acetate
Homo sapiens, Comparative Toxicogenomics Database, MeSH D019345

Zinc Acetate results in increased expression of mRNA:
- ALDH5A1, ALDH6A1, ATF3, ATM, BACH1, BAG3, BIRC5, BNIP3, BNIP3L, CANX, CBFB, CDC25C, CDC27, CDK19, CDK2, CDKN1B, CTH, CYB5R1, DAPK3, DDIT3, DDIT4, DEDD2, DNAJB4, DNAJB6, DNAJC3, E2F1, E2F3, EGLN1, ENO1, FAM162A, FOXO3, GCLM, GPR146, GPT2, GSR, GTF3C2, HBP1, HILPDA, HIPK1, HMOX1, HRK, HSP90AB1, HSPA1A, HSPA1B, HSPA4, HSPA4L, HSPB1, HSPD1, HSPH1, ID2, IKBKE, IRF2BP2, JUND, KDM3A, MDM2, MOB1A, MT1E, MT1F, MT1G, MT1H, MT1HL1, MT1X, MT2A, NADK, NF1, NR1D2, P4HB, PDCD4, PFKFB3, PFKFB4, PGK1, PHTF2, PIAS1, PIK3IP1, PMAIP1, PRKACB, PRKDC, RELB, SAMTOR, SELENOW, SESN2, SLC16A1, SLC16A6, SLC1A4, SLC30A1, SLC38A2, SLC39A14, SLC39A9, SLC3A2, SLC43A1, SLC7A1, SLC7A11, TAGAP, TFRC, TNFRSF10B, TNFRSF1A, TNFSF8, TRIB3, TXNRD1, VEGFA, VHL, ZNF302 (PMID 16357179)
- SLC31A1, SP1 (PMID 24132751)

Zinc Acetate results in decreased expression of mRNA:
- AGL, ARHGAP17, ATR, CASP3, CCNJ, CDC16, CDC5L, CDCA2, CUL3, DFFB, DHCR7, DNAJB1, HBEGF, ELP1, FADD, FAIM, FASN, GLS, HLTF, MYD88, NISCH, PDCD11, PDCD5, PRKCD, PRKD2, PTRH2, RB1, RCBTB2, SMARCA4, SMARCA5, TNFAIP8, TNFRSF17, TNIP2, ZNF200 (PMID 16357179)

Zinc Acetate results in increased secretion of protein:
- CXCL1, CXCL8, IL10, IL6, IL7 (PMID 21974847)

Zinc Acetate results in increased expression of protein:
- CXCL8, ICAM1 (PMID 24080332)
- HIF1A (PMID 16357179)

Zinc Acetate results in increased degradation of protein:
- NFKBIA (PMID 21974847)

Zinc Acetate results in increased phosphorylation of protein:
- NFKBIA (PMID 21974847)

Zinc Acetate affects the expression of mRNA:
- SLC39A10 (PMID 16357179)

Interactions in context:
- [Zinc Acetate co-treated with motexafin gadolinium] results in decreased expression of AGL mRNA (PMID 16357179)
- motexafin gadolinium inhibits the reaction [Zinc Acetate results in increased expression of ALDH5A1 mRNA] (PMID 16357179)
- Zinc Acetate inhibits the reaction [motexafin gadolinium results in decreased expression of ALDH6A1 mRNA] (PMID 16357179)
- [Zinc Acetate co-treated with motexafin gadolinium] results in decreased expression of ARHGAP17 mRNA (PMID 16357179)
- motexafin gadolinium promotes the reaction [Zinc Acetate results in increased expression of ATF3 mRNA] (PMID 16357179)
- motexafin gadolinium affects the reaction [Zinc Acetate results in increased expression of ATM mRNA] (PMID 16357179)
- [Zinc Acetate co-treated with motexafin gadolinium] results in decreased expression of ATR mRNA (PMID 16357179)
- [Zinc Acetate co-treated with motexafin gadolinium] results in increased expression of BACH1 mRNA (PMID 16357179)
- motexafin gadolinium promotes the reaction [Zinc Acetate results in increased expression of BAG3 mRNA] (PMID 16357179)
- [Ascorbic Acid co-treated with Zinc Acetate co-treated with motexafin gadolinium] results in decreased expression of BBC3 protein (PMID 20530418)
- benzyloxycarbonylleucyl-leucyl-leucine aldehyde inhibits the reaction [[Ascorbic Acid co-treated with Zinc Acetate co-treated with motexafin gadolinium] results in decreased expression of BBC3 protein] (PMID 20530418)
- motexafin gadolinium affects the reaction [Zinc Acetate results in increased expression of BIRC5 mRNA] (PMID 16357179)
- [Zinc Acetate co-treated with motexafin gadolinium] results in increased expression of BNIP3 mRNA (PMID 16357179)
- [Zinc Acetate co-treated with motexafin gadolinium] results in increased expression of BNIP3L mRNA (PMID 16357179)
- [Zinc Acetate co-treated with motexafin gadolinium] affects the expression of CANX mRNA (PMID 16357179)
- [Zinc Acetate co-treated with motexafin gadolinium] results in decreased expression of CASP3 mRNA (PMID 16357179)
- [Zinc Acetate co-treated with motexafin gadolinium] affects the expression of CBFB mRNA (PMID 16357179)
- [Zinc Acetate results in increased abundance of Zinc] inhibits the reaction [[sodium arsenite results in increased abundance of Arsenic] which results in increased expression of CCNB1 protein] (PMID 36162444)
- [Zinc Acetate co-treated with motexafin gadolinium] results in decreased expression of CCNJ mRNA (PMID 16357179)
- [Zinc Acetate co-treated with motexafin gadolinium] results in decreased expression of CDC16 mRNA (PMID 16357179)
- [Zinc Acetate co-treated with motexafin gadolinium] results in increased expression of CDC25C mRNA (PMID 16357179)
- [Zinc Acetate co-treated with motexafin gadolinium] affects the expression of CDC27 mRNA (PMID 16357179)
- [Zinc Acetate co-treated with motexafin gadolinium] results in decreased expression of CDC5L mRNA (PMID 16357179)
- [Zinc Acetate co-treated with motexafin gadolinium] results in decreased expression of CDCA2 mRNA (PMID 16357179)
- motexafin gadolinium inhibits the reaction [Zinc Acetate results in increased expression of CDK2 mRNA] (PMID 16357179)
- [Ascorbic Acid co-treated with Zinc Acetate co-treated with motexafin gadolinium] results in decreased expression of CDKN1A mRNA (PMID 20530418)
- nutlin 3 inhibits the reaction [[Ascorbic Acid co-treated with Zinc Acetate co-treated with motexafin gadolinium] results in decreased expression of CDKN1A mRNA] (PMID 20530418)
- [Zinc Acetate co-treated with motexafin gadolinium] results in increased expression of CDKN1B mRNA (PMID 16357179)
- [Zinc Acetate co-treated with motexafin gadolinium] results in increased expression of CTH mRNA (PMID 16357179)
- [Zinc Acetate co-treated with motexafin gadolinium] results in decreased expression of CUL3 mRNA (PMID 16357179)
- 3-(4-methylphenylsulfonyl)-2-propenenitrile inhibits the reaction [Zinc Acetate results in increased expression of CXCL8 protein] (PMID 24080332)
- ethyl 6-(N-(2-chloro-4-fluorophenyl)sulfamoyl)cyclohex-1-ene-1-carboxylate inhibits the reaction [Zinc Acetate results in increased expression of CXCL8 protein] (PMID 24080332)
- MYD88 mutant form inhibits the reaction [Zinc Acetate results in increased expression of CXCL8 protein] (PMID 24080332)
- [Zinc Acetate co-treated with motexafin gadolinium] results in increased expression of CYB5R1 mRNA (PMID 16357179)
- motexafin gadolinium affects the reaction [Zinc Acetate results in increased expression of DAPK3 mRNA] (PMID 16357179)
- motexafin gadolinium affects the reaction [Zinc Acetate results in increased expression of DDIT3 mRNA] (PMID 16357179)
- motexafin gadolinium promotes the reaction [Zinc Acetate results in increased expression of DDIT4 mRNA] (PMID 16357179)
- Zinc Acetate promotes the reaction [motexafin gadolinium results in increased expression of DDIT4 mRNA] (PMID 16357179)
- motexafin gadolinium affects the reaction [Zinc Acetate results in increased expression of DEDD2 mRNA] (PMID 16357179)
- [Zinc Acetate co-treated with motexafin gadolinium] results in decreased expression of DFFB mRNA (PMID 16357179)
- motexafin gadolinium inhibits the reaction [Zinc Acetate results in decreased expression of DNAJB1 mRNA] (PMID 16357179)
- [Zinc Acetate co-treated with motexafin gadolinium] results in increased expression of DNAJB4 mRNA (PMID 16357179)
- [Zinc Acetate co-treated with motexafin gadolinium] results in increased expression of DNAJB6 mRNA (PMID 16357179)
- motexafin gadolinium inhibits the reaction [Zinc Acetate results in increased expression of DNAJC3 mRNA] (PMID 16357179)
- [Zinc Acetate co-treated with motexafin gadolinium] results in increased expression of E2F1 mRNA (PMID 16357179)
- [Zinc Acetate co-treated with motexafin gadolinium] results in increased expression of E2F3 mRNA (PMID 16357179)
- [Zinc Acetate co-treated with motexafin gadolinium] results in increased expression of EGLN1 mRNA (PMID 16357179)
- [Zinc Acetate co-treated with motexafin gadolinium] results in decreased expression of ELP1 mRNA (PMID 16357179)
- [Zinc Acetate co-treated with motexafin gadolinium] results in decreased expression of FADD mRNA (PMID 16357179)
- [Zinc Acetate co-treated with motexafin gadolinium] results in decreased expression of FAIM mRNA (PMID 16357179)
- [Zinc Acetate co-treated with motexafin gadolinium] results in increased expression of FAM162A mRNA (PMID 16357179)
- [Zinc Acetate co-treated with motexafin gadolinium] results in increased expression of FOXO3 mRNA (PMID 16357179)
- [Zinc Acetate co-treated with motexafin gadolinium] results in increased expression of GCLM mRNA (PMID 16357179)
- [Zinc Acetate co-treated with motexafin gadolinium] results in decreased expression of GLS mRNA (PMID 16357179)
- [Ascorbic Acid co-treated with Zinc Acetate co-treated with motexafin gadolinium] results in decreased expression of GPX1 mRNA (PMID 20530418)
- nutlin 3 inhibits the reaction [[Ascorbic Acid co-treated with Zinc Acetate co-treated with motexafin gadolinium] results in decreased expression of GPX1 mRNA] (PMID 20530418)
- [Zinc Acetate co-treated with motexafin gadolinium] results in increased expression of GSR mRNA (PMID 16357179)
- [Zinc Acetate co-treated with motexafin gadolinium] results in increased expression of HBP1 mRNA (PMID 16357179)
- [motexafin gadolinium co-treated with Zinc Acetate] results in increased expression of HIF1A protein (PMID 16357179)
- [Zinc Acetate co-treated with motexafin gadolinium] results in increased expression of HILPDA mRNA (PMID 16357179)
- motexafin gadolinium affects the reaction [Zinc Acetate results in increased expression of HIPK1 mRNA] (PMID 16357179)
- [Zinc Acetate co-treated with motexafin gadolinium] results in decreased expression of HLTF mRNA (PMID 16357179)
- [motexafin gadolinium co-treated with Zinc Acetate] results in increased expression of HMOX1 protein (PMID 16357179)
- motexafin gadolinium promotes the reaction [Zinc Acetate results in increased expression of HMOX1 mRNA] (PMID 16357179)
- [Zinc Acetate co-treated with motexafin gadolinium] results in increased expression of HRK mRNA (PMID 16357179)
- [Zinc Acetate co-treated with motexafin gadolinium] results in increased expression of HSP90AB1 mRNA (PMID 16357179)
- motexafin gadolinium promotes the reaction [Zinc Acetate results in increased expression of HSPA1A mRNA] (PMID 16357179)
- Zinc Acetate promotes the reaction [motexafin gadolinium results in increased expression of HSPA1A mRNA] (PMID 16357179)
- motexafin gadolinium promotes the reaction [Zinc Acetate results in increased expression of HSPA1B mRNA] (PMID 16357179)
- Zinc Acetate promotes the reaction [motexafin gadolinium results in increased expression of HSPA1B mRNA] (PMID 16357179)
- [Zinc Acetate co-treated with motexafin gadolinium] results in increased expression of HSPA4 mRNA (PMID 16357179)
- [Zinc Acetate co-treated with motexafin gadolinium] results in increased expression of HSPA4L mRNA (PMID 16357179)
- motexafin gadolinium affects the reaction [Zinc Acetate results in increased expression of HSPB1 mRNA] (PMID 16357179)
- motexafin gadolinium promotes the reaction [Zinc Acetate results in increased expression of HSPD1 mRNA] (PMID 16357179)
- motexafin gadolinium affects the reaction [Zinc Acetate results in increased expression of HSPH1 mRNA] (PMID 16357179)
- 3-(4-methylphenylsulfonyl)-2-propenenitrile inhibits the reaction [Zinc Acetate results in increased expression of ICAM1 protein] (PMID 24080332)
- MYD88 mutant form inhibits the reaction [Zinc Acetate results in increased expression of ICAM1 protein] (PMID 24080332)
- [Zinc Acetate results in increased phosphorylation of NFKBIA protein] inhibits the reaction [Zinc Acetate results in increased expression of ICAM1 protein] (PMID 24080332)
- [Zinc Acetate co-treated with motexafin gadolinium] results in increased expression of ID2 mRNA (PMID 16357179)
- [Zinc Acetate co-treated with motexafin gadolinium] results in increased expression of IKBKE mRNA (PMID 16357179)
- [Zinc Acetate co-treated with motexafin gadolinium] results in increased expression of IRF2BP2 mRNA (PMID 16357179)
- [Zinc Acetate co-treated with motexafin gadolinium] results in increased expression of JUND mRNA (PMID 16357179)
- [Zinc Acetate results in decreased abundance of Copper] which results in decreased phosphorylation of MAPT protein (PMID 25671100)
- motexafin gadolinium affects the reaction [Zinc Acetate results in increased expression of MDM2 mRNA] (PMID 16357179)
- motexafin gadolinium affects the reaction [Zinc Acetate results in increased expression of MOB1A mRNA] (PMID 16357179)
- [Zinc Acetate co-treated with motexafin gadolinium] results in increased expression of MT1E mRNA (PMID 16357179)
- motexafin gadolinium affects the reaction [Zinc Acetate results in increased expression of MT1F mRNA] (PMID 16357179)
- Zinc Acetate affects the reaction [motexafin gadolinium results in increased expression of MT1F mRNA] (PMID 16357179)
- motexafin gadolinium promotes the reaction [Zinc Acetate results in increased expression of MT1G mRNA] (PMID 16357179)
- motexafin gadolinium promotes the reaction [Zinc Acetate results in increased expression of MT1H mRNA] (PMID 16357179)
- motexafin gadolinium promotes the reaction [Zinc Acetate results in increased expression of MT1HL1 mRNA] (PMID 16357179)
- motexafin gadolinium promotes the reaction [Zinc Acetate results in increased expression of MT1X mRNA] (PMID 16357179)
- Zinc Acetate promotes the reaction [motexafin gadolinium results in increased expression of MT1X mRNA] (PMID 16357179)
- motexafin gadolinium promotes the reaction [Zinc Acetate results in increased expression of MT2A mRNA] (PMID 16357179)
- [Zinc Acetate co-treated with motexafin gadolinium] results in decreased expression of MYD88 mRNA (PMID 16357179)
- [Zinc Acetate co-treated with motexafin gadolinium] results in increased expression of NADK mRNA (PMID 16357179)
- [Zinc Acetate co-treated with motexafin gadolinium] results in increased expression of NF1 mRNA (PMID 16357179)
- motexafin gadolinium affects the reaction [Zinc Acetate results in increased expression of NR1D2 mRNA] (PMID 16357179)
- motexafin gadolinium affects the reaction [Zinc Acetate results in increased expression of P4HB mRNA] (PMID 16357179)
- [Zinc Acetate co-treated with motexafin gadolinium] results in increased expression of PDCD4 mRNA (PMID 16357179)
- [Zinc Acetate co-treated with motexafin gadolinium] results in decreased expression of PDCD5 mRNA (PMID 16357179)
- [Zinc Acetate co-treated with motexafin gadolinium] results in increased expression of PFKFB3 mRNA (PMID 16357179)
- [Zinc Acetate co-treated with motexafin gadolinium] results in increased expression of PFKFB4 mRNA (PMID 16357179)
- motexafin gadolinium affects the reaction [Zinc Acetate results in increased expression of PGK1 mRNA] (PMID 16357179)
- motexafin gadolinium affects the reaction [Zinc Acetate results in increased expression of PHTF2 mRNA] (PMID 16357179)
- motexafin gadolinium affects the reaction [Zinc Acetate results in increased expression of PIAS1 mRNA] (PMID 16357179)
- [Zinc Acetate co-treated with motexafin gadolinium] results in increased expression of PIK3IP1 mRNA (PMID 16357179)
- [Zinc Acetate co-treated with motexafin gadolinium] results in increased expression of PMAIP1 mRNA (PMID 16357179)
- [Zinc Acetate co-treated with motexafin gadolinium] results in increased expression of PRKACB mRNA (PMID 16357179)
- [Zinc Acetate co-treated with motexafin gadolinium] results in decreased expression of PTRH2 mRNA (PMID 16357179)
- [Zinc Acetate results in increased abundance of Zinc] inhibits the reaction [[sodium arsenite results in increased abundance of Arsenic] which results in increased expression of PTTG1 protein] (PMID 36162444)
- [Zinc Acetate co-treated with motexafin gadolinium] results in decreased expression of RB1 mRNA (PMID 16357179)
- [Zinc Acetate co-treated with motexafin gadolinium] results in decreased expression of RCBTB2 mRNA (PMID 16357179)
- [Zinc Acetate co-treated with motexafin gadolinium] results in increased expression of RELB mRNA (PMID 16357179)
- [Zinc Acetate co-treated with motexafin gadolinium] results in increased expression of SAMTOR mRNA (PMID 16357179)
- [Zinc Acetate co-treated with motexafin gadolinium] results in increased expression of SELENOW mRNA (PMID 16357179)
- [Ascorbic Acid co-treated with Zinc Acetate co-treated with motexafin gadolinium] results in decreased expression of SESN2 mRNA (PMID 20530418)
- nutlin 3 inhibits the reaction [[Ascorbic Acid co-treated with Zinc Acetate co-treated with motexafin gadolinium] results in decreased expression of SESN2 mRNA] (PMID 20530418)
- [Zinc Acetate co-treated with motexafin gadolinium] results in increased expression of SESN2 mRNA (PMID 16357179)
- motexafin gadolinium affects the reaction [Zinc Acetate results in increased expression of SLC16A1 mRNA] (PMID 16357179)
- [Zinc Acetate co-treated with motexafin gadolinium] results in increased expression of SLC16A6 mRNA (PMID 16357179)
- motexafin gadolinium affects the reaction [Zinc Acetate results in increased expression of SLC1A4 mRNA] (PMID 16357179)
- motexafin gadolinium affects the reaction [Zinc Acetate results in increased expression of SLC30A1 mRNA] (PMID 16357179)
- Zinc Acetate affects the reaction [motexafin gadolinium results in increased expression of SLC30A1 mRNA] (PMID 16357179)
- motexafin gadolinium affects the reaction [Zinc Acetate results in increased expression of SLC38A2 mRNA] (PMID 16357179)
- Zinc Acetate affects the reaction [motexafin gadolinium results in increased expression of SLC38A2 mRNA] (PMID 16357179)
- [Zinc Acetate co-treated with motexafin gadolinium] affects the expression of SLC39A10 mRNA (PMID 16357179)
- [Zinc Acetate co-treated with motexafin gadolinium] affects the expression of SLC39A14 mRNA (PMID 16357179)
- [Zinc Acetate co-treated with motexafin gadolinium] results in increased expression of SLC39A9 mRNA (PMID 16357179)
- [Zinc Acetate co-treated with motexafin gadolinium] affects the expression of SLC3A2 mRNA (PMID 16357179)
- [Zinc Acetate co-treated with motexafin gadolinium] results in increased expression of SLC43A1 mRNA (PMID 16357179)
- [Zinc Acetate co-treated with motexafin gadolinium] affects the expression of SLC7A1 mRNA (PMID 16357179)
- [Zinc Acetate co-treated with motexafin gadolinium] affects the expression of SLC7A11 mRNA (PMID 16357179)
- [Zinc Acetate co-treated with motexafin gadolinium] results in decreased expression of SMARCA4 mRNA (PMID 16357179)
- [Zinc Acetate co-treated with motexafin gadolinium] results in decreased expression of SMARCA5 mRNA (PMID 16357179)
- [Zinc Acetate co-treated with motexafin gadolinium] results in increased expression of TAGAP mRNA (PMID 16357179)
- motexafin gadolinium affects the reaction [Zinc Acetate results in increased expression of TFRC mRNA] (PMID 16357179)
- [Zinc Acetate co-treated with motexafin gadolinium] results in decreased expression of TNFAIP8 mRNA (PMID 16357179)
- [Zinc Acetate co-treated with motexafin gadolinium] results in increased expression of TNFRSF10B mRNA (PMID 16357179)
- [Zinc Acetate co-treated with motexafin gadolinium] results in decreased expression of TNFRSF17 mRNA (PMID 16357179)
- [Zinc Acetate co-treated with motexafin gadolinium] results in increased expression of TNFRSF1A mRNA (PMID 16357179)
- motexafin gadolinium inhibits the reaction [Zinc Acetate results in increased expression of TNFSF8 mRNA] (PMID 16357179)
- Acetylcysteine inhibits the reaction [[Ascorbic Acid co-treated with Zinc Acetate co-treated with motexafin gadolinium] results in decreased expression of TP53 protein] (PMID 20530418)
- [Ascorbic Acid co-treated with Zinc Acetate co-treated with motexafin gadolinium] results in decreased expression of TP53 protein (PMID 20530418)
- benzyloxycarbonylleucyl-leucyl-leucine aldehyde inhibits the reaction [[Ascorbic Acid co-treated with Zinc Acetate co-treated with motexafin gadolinium] results in decreased expression of TP53 protein] (PMID 20530418)
- nutlin 3 inhibits the reaction [[Ascorbic Acid co-treated with Zinc Acetate co-treated with motexafin gadolinium] results in decreased expression of TP53 protein] (PMID 20530418)
- [Zinc Acetate co-treated with motexafin gadolinium] results in increased expression of TRIB3 mRNA (PMID 16357179)
- [Zinc Acetate co-treated with motexafin gadolinium] results in increased expression of TXNRD1 mRNA (PMID 16357179)
- [Zinc Acetate co-treated with motexafin gadolinium] affects the expression of VEGFA mRNA (PMID 16357179)
- motexafin gadolinium inhibits the reaction [Zinc Acetate results in increased expression of VHL mRNA] (PMID 16357179)

Effects on cell and tissue processes:
- Zinc Acetate results in increased cell death, in Human Umbilical Vein Endothelial Cells (PMID 24080332)
- Zinc Acetate results in increased copper ion homeostasis, in Liver (PMID 23423674)
- [Zinc Acetate results in increased abundance of Zinc] inhibits the reaction [[[sodium arsenite results in increased abundance of Arsenic] which affects mitotic cell cycle process] which results in increased G2/M transition of mitotic cell cycle], in HaCaT Cells (PMID 36162444)
- [Zinc Acetate results in increased abundance of Zinc] inhibits the reaction [[[sodium arsenite results in increased abundance of Arsenic] which affects mitotic cell cycle process] which results in increased G2/M transition of mitotic cell cycle], in Keratinocytes, Cell Line, Transformed (PMID 36162444)
- [Taurine co-treated with Zinc Acetate] inhibits the reaction [Biological Products results in increased positive regulation of cell death], in Hepatocytes, Cell Line (PMID 27501764)
